Type: peptide

Targets:
1. AT1 receptor [AGTR1] (agonist, selective; human; PMID 20801892, 33249862, 36440576)
2. AT1 receptor [AGTR1] (antagonist; pKd 7.7; human; PMID 20801892)

Ligand: TRV027